Glycerophospholipid Metabolism in Shigella flexneri 2a str. 2457T (part 2 of 2)
Subsystem of iS_1188, a genome-scale metabolic model of Shigella flexneri 2a str. 2457T. It holds 224 reactions and 22 genes.

113. 2-acyl-glycerophospho-glycerol acyltransferase (n-C16:0)
   2-Acyl-sn-glycero-3-phosphoglycerol (n-C16:0) + ATP + Hexadecanoate (n-C16:0) -> AMP + Phosphatidylglycerol (dihexadecanoyl, n-C16:0) + Diphosphate  (cytosol)
   Genes: aas

114. Acyl-(acyl carrier protein):phosphate acyltransferase (C16:1)
   H+ + Cis-hexadec-9-enoyl-[acyl-carrier protein] (n-C16:1) + Phosphate -> Acyl carrier protein + Hexadecanoyl-phosphate (n-C16:1)  (cytosol)
   Genes: acpP and plsX

115. Acylphosphatase (C16:1)
   H2O + Hexadecanoyl-phosphate (n-C16:1) -> 2 H+ + Hexadecenoate (n-C16:1) + Phosphate  (cytosol)
   Genes: S1036

116. 2-acyl-glycerophospho-ethanolamine acyltransferase (n-C16:1)
   2-Acyl-sn-glycero-3-phosphoethanolamine (n-C16:1) + ATP + Hexadecenoate (n-C16:1) -> AMP + Phosphatidylethanolamine (dihexadec-9enoyl, n-C16:1) + Diphosphate  (cytosol)
   Genes: aas

117. 2-acyl-glycerophospho-glycerol acyltransferase (n-C16:1)
   2-Acyl-sn-glycero-3-phosphoglycerol (n-C16:1) + ATP + Hexadecenoate (n-C16:1) -> AMP + Phosphatidylglycerol (dihexadec-9-enoyl, n-C16:1) + Diphosphate  (cytosol)
   Genes: aas

118. Acyl-(acyl carrier protein):phosphate acyltransferase (C18:0)
   H+ + Octadecanoyl-ACP (n-C18:0ACP) + Phosphate -> Acyl carrier protein + Octadecanoyl-phosphate (n-C18:0)  (cytosol)
   Genes: acpP and plsX

119. Acylphosphatase (C18:0)
   H2O + Octadecanoyl-phosphate (n-C18:0) -> 2 H+ + Octadecanoate (n-C18:0) + Phosphate  (cytosol)
   Genes: S1036

120. 2-acyl-glycerophospho-ethanolamine acyltransferase (n-C18:0), EC 2.3.1.40
   2-Acyl-sn-glycero-3-phosphoethanolamine (n-C18:0) + ATP + Octadecanoate (n-C18:0) -> AMP + Phosphatidylethanolamine (dioctadecanoyl, n-C18:0) + Diphosphate  (cytosol)
   Genes: aas

121. 2-acyl-glycerophospho-glycerol acyltransferase (n-C18:0)
   2-Acyl-sn-glycero-3-phosphoglycerol (n-C18:0) + ATP + Octadecanoate (n-C18:0) -> AMP + Phosphatidylglycerol (dioctadecanoyl, n-C18:0) + Diphosphate  (cytosol)
   Genes: aas

122. Acyl-(acyl carrier protein):phosphate acyltransferase (C18:1)
   H+ + Cis-octadec-11-enoyl-[acyl-carrier protein] (n-C18:1) + Phosphate -> Acyl carrier protein + Octadecanoyl-phosphate (n-C18:1)  (cytosol)
   Genes: acpP and plsX

123. Acylphosphatase (C18:1)
   H2O + Octadecanoyl-phosphate (n-C18:1) -> 2 H+ + Octadecenoate (n-C18:1) + Phosphate  (cytosol)
   Genes: S1036

124. 2-acyl-glycerophospho-ethanolamine acyltransferase (n-C18:1)
   2-Acyl-sn-glycero-3-phosphoethanolamine (n-C18:1) + ATP + Octadecenoate (n-C18:1) -> AMP + Phosphatidylethanolamine (dioctadec-11-enoyl, n-C18:1) + Diphosphate  (cytosol)
   Genes: aas

125. 2-acyl-glycerophospho-glycerol acyltransferase (n-C18:1)
   2-Acyl-sn-glycero-3-phosphoglycerol (n-C18:1) + ATP + Octadecenoate (n-C18:1) -> AMP + Phosphatidylglycerol (dioctadec-11-enoyl, n-C18:1) + Diphosphate  (cytosol)
   Genes: aas

126. Glycerophosphodiester phosphodiesterase (Glycerophosphocholine), EC 3.1.4.46, 3.1.4.2
   Sn-Glycero-3-phosphocholine + H2O -> Choline + Glycerol 3-phosphate + H+  (cytosol)
   Genes: ugpQ

127. Glycerophosphodiester phosphodiesterase (Glycerophosphocholine), EC 3.1.4.46, 3.1.4.2
   Sn-Glycero-3-phosphocholine + H2O -> Choline + Glycerol 3-phosphate + H+  (periplasm)
   Genes: glpQ

128. Glycerophosphodiester phosphodiesterase (Glycerophosphoethanolamine), EC 3.1.4.46, 3.1.4.2
   Sn-Glycero-3-phosphoethanolamine + H2O -> Ethanolamine + Glycerol 3-phosphate + H+  (periplasm)
   Genes: glpQ

129. Glycerophosphodiester phosphodiesterase (Glycerophosphoserine), EC 3.1.4.46
   Glycerophosphoserine + H2O -> Glycerol 3-phosphate + H+ + L-Serine  (cytosol)
   Genes: ugpQ

130. Glycerophosphodiester phosphodiesterase (Glycerophosphoserine), EC 3.1.4.46
   Glycerophosphoserine + H2O -> Glycerol 3-phosphate + H+ + L-Serine  (periplasm)
   Genes: glpQ

131. Glycerophosphodiester phosphodiesterase (Glycerophosphoglycerol), EC 3.1.4.46
   Glycerophosphoglycerol + H2O -> Glycerol 3-phosphate + Glycerol + H+  (periplasm)
   Genes: glpQ

132. Cardiolipin synthase (periplasmic, n-C16:1)
   2 Phosphatidylglycerol (dihexadec-9-enoyl, n-C16:1) <-> Cardiolipin (tetrahexadec-9-enoyl, n-C16:1) + Glycerol  (periplasm)
   Genes: cls or ybhO

133. Cardiolipin hydrolase (periplasm, n-C16:1)
   Cardiolipin (tetrahexadec-9-enoyl, n-C16:1) + H2O -> H+ + 1,2-dihexadec-9-enoyl-sn-glycerol 3-phosphate + Phosphatidylglycerol (dihexadec-9-enoyl, n-C16:1)  (periplasm)

134. Phosphatidate phosphatase (periplasmic, n-C16:1)
   H2O + 1,2-dihexadec-9-enoyl-sn-glycerol 3-phosphate -> 1,2-Diacyl-sn-glycerol (dihexadec-9-enoyl, n-C16:1) + Phosphate  (periplasm)
   Genes: pgpB

135. Phospholipase A1 (phosphatidate, n-C16:1) (periplasm)
   H2O + 1,2-dihexadec-9-enoyl-sn-glycerol 3-phosphate -> 2-hexadec-9-enoyl-sn-glycerol 3-phosphate + Hexadecenoate (n-C16:1)  (periplasm)
   Genes: pldA

136. Phospholipase A2 (phosphatidate, n-C16:1) (periplasm)
   H2O + 1,2-dihexadec-9-enoyl-sn-glycerol 3-phosphate -> 1-hexadec-9-enoyl-sn-glycerol 3-phosphate + H+ + Hexadecenoate (n-C16:1)  (periplasm)
   Genes: pldA

137. Phospholipase A1 (phosphatidylglycerol, n-C16:1) (periplasm)
   H2O + Phosphatidylglycerol (dihexadec-9-enoyl, n-C16:1) -> 2-Acyl-sn-glycero-3-phosphoglycerol (n-C16:1) + H+ + Hexadecenoate (n-C16:1)  (periplasm)
   Genes: pldA

138. Phospholipase A2 (phosphatidylglycerol, n-C16:1) (periplasm)
   H2O + Phosphatidylglycerol (dihexadec-9-enoyl, n-C16:1) -> 1-Acyl-sn-glycero-3-phosphoglycerol (n-C16:1) + H+ + Hexadecenoate (n-C16:1)  (periplasm)
   Genes: pldA

139. Cardiolipin synthase (periplasmic, n-C18:0)
   2 Phosphatidylglycerol (dioctadecanoyl, n-C18:0) <-> Cardiolipin (tetraoctadecanoyl, n-C18:0) + Glycerol  (periplasm)
   Genes: ybhO or cls

140. Cardiolipin hydrolase (periplasm, n-C18:0)
   Cardiolipin (tetraoctadecanoyl, n-C18:0) + H2O -> H+ + 1,2-dioctadecanoyl-sn-glycerol 3-phosphate + Phosphatidylglycerol (dioctadecanoyl, n-C18:0)  (periplasm)

141. Phosphatidate phosphatase (periplasmic, n-C18:0)
   H2O + 1,2-dioctadecanoyl-sn-glycerol 3-phosphate -> 1,2-Diacyl-sn-glycerol (dioctadecanoyl, n-C18:0) + Phosphate  (periplasm)
   Genes: pgpB

142. Phospholipase A1 (phosphatidate, n-C18:0) (periplasm), EC 3.1.1.32
   H2O + 1,2-dioctadecanoyl-sn-glycerol 3-phosphate -> 2-octadecanoyl-sn-glycerol 3-phosphate + Octadecanoate (n-C18:0)  (periplasm)
   Genes: pldA

143. Phospholipase A2 (phosphatidate, n-C18:0) (periplasm), EC 3.1.1.4
   H2O + 1,2-dioctadecanoyl-sn-glycerol 3-phosphate -> 1-octadecanoyl-sn-glycerol 3-phosphate + H+ + Octadecanoate (n-C18:0)  (periplasm)
   Genes: pldA

144. Phospholipase A1 (phosphatidylglycerol, n-C18:0) (periplasm)
   H2O + Phosphatidylglycerol (dioctadecanoyl, n-C18:0) -> 2-Acyl-sn-glycero-3-phosphoglycerol (n-C18:0) + H+ + Octadecanoate (n-C18:0)  (periplasm)
   Genes: pldA

145. Phospholipase A2 (phosphatidylglycerol, n-C18:0) (periplasm)
   H2O + Phosphatidylglycerol (dioctadecanoyl, n-C18:0) -> 1-Acyl-sn-glycero-3-phosphoglycerol (n-C18:0) + H+ + Octadecanoate (n-C18:0)  (periplasm)
   Genes: pldA

146. Cardiolipin synthase (periplasmic, n-C18:1)
   2 Phosphatidylglycerol (dioctadec-11-enoyl, n-C18:1) <-> Cardiolipin (tetraoctadec-11-enoyl, n-C18:1) + Glycerol  (periplasm)
   Genes: ybhO or cls

147. Cardiolipin hydrolase (periplasm, n-C18:1)
   Cardiolipin (tetraoctadec-11-enoyl, n-C18:1) + H2O -> H+ + 1,2-dioctadec-11-enoyl-sn-glycerol 3-phosphate + Phosphatidylglycerol (dioctadec-11-enoyl, n-C18:1)  (periplasm)

148. Phosphatidate phosphatase (periplasmic, n-C18:1)
   H2O + 1,2-dioctadec-11-enoyl-sn-glycerol 3-phosphate -> 1,2-Diacyl-sn-glycerol (dioctadec-11-enoyl, n-C18:1) + Phosphate  (periplasm)
   Genes: pgpB

149. Phospholipase A1 (phosphatidate, n-C18:1) (periplasm)
   H2O + 1,2-dioctadec-11-enoyl-sn-glycerol 3-phosphate -> 2-octadec-11-enoyl-sn-glycerol 3-phosphate + Octadecenoate (n-C18:1)  (periplasm)
   Genes: pldA

150. Phospholipase A2 (phosphatidate, n-C18:1) (periplasm)
   H2O + 1,2-dioctadec-11-enoyl-sn-glycerol 3-phosphate -> 1-octadec-11-enoyl-sn-glycerol 3-phosphate + H+ + Octadecenoate (n-C18:1)  (periplasm)
   Genes: pldA

151. Phospholipase A1 (phosphatidylglycerol, n-C18:1) (periplasm)
   H2O + Phosphatidylglycerol (dioctadec-11-enoyl, n-C18:1) -> 2-Acyl-sn-glycero-3-phosphoglycerol (n-C18:1) + H+ + Octadecenoate (n-C18:1)  (periplasm)
   Genes: pldA

152. Phospholipase A2 (phosphatidylglycerol, n-C18:1) (periplasm)
   H2O + Phosphatidylglycerol (dioctadec-11-enoyl, n-C18:1) -> 1-Acyl-sn-glycero-3-phosphoglycerol (n-C18:1) + H+ + Octadecenoate (n-C18:1)  (periplasm)
   Genes: pldA

153. Cardiolipin synthase (periplasmic, n-C12:0)
   2 Phosphatidylglycerol (didodecanoyl, n-C12:0) <-> Cardiolipin (tetradodecanoyl, n-C12:0) + Glycerol  (periplasm)
   Genes: ybhO or cls

154. Cardiolipin hydrolase (periplasm, n-C12:0)
   Cardiolipin (tetradodecanoyl, n-C12:0) + H2O -> H+ + 1,2-didodecanoyl-sn-glycerol 3-phosphate + Phosphatidylglycerol (didodecanoyl, n-C12:0)  (periplasm)

155. Phosphatidate phosphatase (periplasmic, n-C12:0)
   H2O + 1,2-didodecanoyl-sn-glycerol 3-phosphate -> 1,2-Diacyl-sn-glycerol (didodecanoyl, n-C12:0) + Phosphate  (periplasm)
   Genes: pgpB

156. Phospholipase A1 (phosphatidate, n-C12:0) (periplasm), EC 3.1.1.32
   H2O + 1,2-didodecanoyl-sn-glycerol 3-phosphate -> 2-dodecanoyl-sn-glycerol 3-phosphate + Dodecanoate (n-C12:0)  (periplasm)
   Genes: pldA

157. Phospholipase A2 (phosphatidate, n-C12:0) (periplasm), EC 3.1.1.4
   H2O + 1,2-didodecanoyl-sn-glycerol 3-phosphate -> 1-dodecanoyl-sn-glycerol 3-phosphate + Dodecanoate (n-C12:0) + H+  (periplasm)
   Genes: pldA

158. Phospholipase A1 (phosphatidylglycerol, n-C12:0) (periplasm)
   H2O + Phosphatidylglycerol (didodecanoyl, n-C12:0) -> 2-Acyl-sn-glycero-3-phosphoglycerol (n-C12:0) + Dodecanoate (n-C12:0) + H+  (periplasm)
   Genes: pldA

159. Phospholipase A2 (phosphatidylglycerol, n-C12:0) (periplasm)
   H2O + Phosphatidylglycerol (didodecanoyl, n-C12:0) -> 1-Acyl-sn-glycero-3-phosphoglycerol (n-C12:0) + Dodecanoate (n-C12:0) + H+  (periplasm)
   Genes: pldA

160. Cardiolipin synthase (periplasmic, n-C16:0)
   2 Phosphatidylglycerol (dihexadecanoyl, n-C16:0) <-> Cardiolipin (tetrahexadecanoyl, n-C16:0) + Glycerol  (periplasm)
   Genes: ybhO or cls

161. Cardiolipin hydrolase (periplasm, n-C16:0)
   Cardiolipin (tetrahexadecanoyl, n-C16:0) + H2O -> H+ + 1,2-dihexadecanoyl-sn-glycerol 3-phosphate + Phosphatidylglycerol (dihexadecanoyl, n-C16:0)  (periplasm)

162. Phosphatidate phosphatase (periplasmic, n-C16:0), EC 3.1.3.4
   H2O + 1,2-dihexadecanoyl-sn-glycerol 3-phosphate -> 1,2-Diacyl-sn-glycerol (dihexadecanoyl, n-C16:0) + Phosphate  (periplasm)
   Genes: pgpB

163. Phospholipase A1 (phosphatidate, n-C16:0) (periplasm), EC 3.1.1.32
   H2O + 1,2-dihexadecanoyl-sn-glycerol 3-phosphate -> 2-hexadecanoyl-sn-glycerol 3-phosphate + Hexadecanoate (n-C16:0)  (periplasm)
   Genes: pldA

164. Phospholipase A2 (phosphatidate, n-C16:0) (periplasm), EC 3.1.1.4
   H2O + 1,2-dihexadecanoyl-sn-glycerol 3-phosphate -> 1-hexadecanoyl-sn-glycerol 3-phosphate + H+ + Hexadecanoate (n-C16:0)  (periplasm)
   Genes: pldA

165. Phospholipase A1 (phosphatidylglycerol, n-C16:0) (periplasm)
   H2O + Phosphatidylglycerol (dihexadecanoyl, n-C16:0) -> 2-Acyl-sn-glycero-3-phosphoglycerol (n-C16:0) + H+ + Hexadecanoate (n-C16:0)  (periplasm)
   Genes: pldA

166. Phospholipase A2 (phosphatidylglycerol, n-C16:0) (periplasm)
   H2O + Phosphatidylglycerol (dihexadecanoyl, n-C16:0) -> 1-Acyl-sn-glycero-3-phosphoglycerol (n-C16:0) + H+ + Hexadecanoate (n-C16:0)  (periplasm)
   Genes: pldA

167. Cardiolipin synthase (periplasmic, n-C14:0)
   2 Phosphatidylglycerol (ditetradecanoyl, n-C14:0) <-> Cardiolipin (tetratetradecanoyl, n-C14:0) + Glycerol  (periplasm)
   Genes: cls or ybhO

168. Cardiolipin hydrolase (periplasm, n-C14:0)
   Cardiolipin (tetratetradecanoyl, n-C14:0) + H2O -> H+ + 1,2-ditetradecanoyl-sn-glycerol 3-phosphate + Phosphatidylglycerol (ditetradecanoyl, n-C14:0)  (periplasm)

169. Phosphatidate phosphatase (periplasmic, n-C14:0)
   H2O + 1,2-ditetradecanoyl-sn-glycerol 3-phosphate -> 1,2-Diacyl-sn-glycerol (ditetradecanoyl, n-C14:0) + Phosphate  (periplasm)
   Genes: pgpB

170. Phospholipase A1 (phosphatidate, n-C14:0) (periplasm), EC 3.1.1.32
   H2O + 1,2-ditetradecanoyl-sn-glycerol 3-phosphate -> 2-tetradecanoyl-sn-glycerol 3-phosphate + Tetradecanoate (n-C14:0)  (periplasm)
   Genes: pldA

171. Phospholipase A2 (phosphatidate, n-C14:0) (periplasm), EC 3.1.1.4
   H2O + 1,2-ditetradecanoyl-sn-glycerol 3-phosphate -> 1-tetradecanoyl-sn-glycerol 3-phosphate + H+ + Tetradecanoate (n-C14:0)  (periplasm)
   Genes: pldA

172. Phospholipase A1 (phosphatidylglycerol, n-C14:0) (periplasm)
   H2O + Phosphatidylglycerol (ditetradecanoyl, n-C14:0) -> 2-Acyl-sn-glycero-3-phosphoglycerol (n-C14:0) + H+ + Tetradecanoate (n-C14:0)  (periplasm)
   Genes: pldA

173. Phospholipase A2 (phosphatidylglycerol, n-C14:0) (periplasm)
   H2O + Phosphatidylglycerol (ditetradecanoyl, n-C14:0) -> 1-Acyl-sn-glycero-3-phosphoglycerol (n-C14:0) + H+ + Tetradecanoate (n-C14:0)  (periplasm)
   Genes: pldA

174. Cardiolipin synthase (periplasmic, n-C14:1)
   2 Phosphatidylglycerol (ditetradec-7-enoyl, n-C14:1) <-> Cardiolipin (tetratetradec-7-enoyl, n-C14:1) + Glycerol  (periplasm)
   Genes: ybhO or cls

175. Cardiolipin hydrolase (periplasm, n-C14:1)
   Cardiolipin (tetratetradec-7-enoyl, n-C14:1) + H2O -> H+ + 1,2-ditetradec-7-enoyl-sn-glycerol 3-phosphate + Phosphatidylglycerol (ditetradec-7-enoyl, n-C14:1)  (periplasm)

176. Phosphatidate phosphatase (periplasmic, n-C14:1)
   H2O + 1,2-ditetradec-7-enoyl-sn-glycerol 3-phosphate -> 1,2-Diacyl-sn-glycerol (ditetradec-7-enoyl, n-C14:1) + Phosphate  (periplasm)
   Genes: pgpB

177. Phospholipase A1 (phosphatidate, n-C14:1) (periplasm), EC 3.1.1.32
   H2O + 1,2-ditetradec-7-enoyl-sn-glycerol 3-phosphate -> 2-tetradec-7-enoyl-sn-glycerol 3-phosphate + Tetradecenoate (n-C14:1)  (periplasm)
   Genes: pldA

178. Phospholipase A2 (phosphatidate, n-C14:1) (periplasm), EC 3.1.1.4
   H2O + 1,2-ditetradec-7-enoyl-sn-glycerol 3-phosphate -> 1-tetradec-7-enoyl-sn-glycerol 3-phosphate + H+ + Tetradecenoate (n-C14:1)  (periplasm)
   Genes: pldA

179. Phospholipase A1 (phosphatidylglycerol, n-C14:1) (periplasm)
   H2O + Phosphatidylglycerol (ditetradec-7-enoyl, n-C14:1) -> 2-Acyl-sn-glycero-3-phosphoglycerol (n-C14:1) + H+ + Tetradecenoate (n-C14:1)  (periplasm)
   Genes: pldA

180. Phospholipase A2 (phosphatidylglycerol, n-C14:1) (periplasm)
   H2O + Phosphatidylglycerol (ditetradec-7-enoyl, n-C14:1) -> 1-Acyl-sn-glycero-3-phosphoglycerol (n-C14:1) + H+ + Tetradecenoate (n-C14:1)  (periplasm)
   Genes: pldA

181. Glycerophosphodiester phosphodiesterase (Glycerophosphoinositol), EC 3.1.4.44
   Sn-Glycero-3-phospho-1-inositol + H2O -> Glycerol 3-phosphate + H+ + Myo-Inositol  (cytosol)
   Genes: ugpQ

182. Glycerophosphodiester phosphodiesterase (Glycerophosphoinositol), EC 3.1.4.44
   Sn-Glycero-3-phospho-1-inositol + H2O -> Glycerol 3-phosphate + H+ + Myo-Inositol  (periplasm)
   Genes: glpQ

183. Lysophospholipase L2 (2-acylglycerophosphotidate, n-C12:0), EC 3.1.1.5
   2-dodecanoyl-sn-glycerol 3-phosphate + H2O -> Dodecanoate (n-C12:0) + Glycerol 3-phosphate + 2 H+  (cytosol)
   Genes: pldB

184. Lysophospholipase L2 (2-acylglycerophosphotidate, n-C14:0), EC 3.1.1.5
   2-tetradecanoyl-sn-glycerol 3-phosphate + H2O -> Glycerol 3-phosphate + 2 H+ + Tetradecanoate (n-C14:0)  (cytosol)
   Genes: pldB

185. Lysophospholipase L2 (2-acylglycerophosphotidate, n-C14:1), EC 3.1.1.5
   2-tetradec-7-enoyl-sn-glycerol 3-phosphate + H2O -> Glycerol 3-phosphate + 2 H+ + Tetradecenoate (n-C14:1)  (cytosol)
   Genes: pldB

186. Lysophospholipase L2 (2-acylglycerophosphotidate, n-C16:0), EC 3.1.1.5
   2-hexadecanoyl-sn-glycerol 3-phosphate + H2O -> Glycerol 3-phosphate + 2 H+ + Hexadecanoate (n-C16:0)  (cytosol)
   Genes: pldB

187. Lysophospholipase L2 (2-acylglycerophosphotidate, n-C16:1)
   2-hexadec-9-enoyl-sn-glycerol 3-phosphate + H2O -> Glycerol 3-phosphate + 2 H+ + Hexadecenoate (n-C16:1)  (cytosol)
   Genes: pldB

188. Lysophospholipase L2 (2-acylglycerophosphotidate, n-C18:0), EC 3.1.1.5
   2-octadecanoyl-sn-glycerol 3-phosphate + H2O -> Glycerol 3-phosphate + 2 H+ + Octadecanoate (n-C18:0)  (cytosol)
   Genes: pldB

189. Lysophospholipase L2 (2-acylglycerophosphotidate, n-C18:1)
   2-octadec-11-enoyl-sn-glycerol 3-phosphate + H2O -> Glycerol 3-phosphate + 2 H+ + Octadecenoate (n-C18:1)  (cytosol)
   Genes: pldB

190. Lysophospholipase L2 (2-acylglycerophosphoethanolamine, n-C12:0)
   2-Acyl-sn-glycero-3-phosphoethanolamine (n-C12:0) + H2O -> Dodecanoate (n-C12:0) + Sn-Glycero-3-phosphoethanolamine + H+  (cytosol)
   Genes: pldB

191. Lysophospholipase L2 (2-acylglycerophosphoethanolamine, n-C14:0)
   2-Acyl-sn-glycero-3-phosphoethanolamine (n-C14:0) + H2O -> Sn-Glycero-3-phosphoethanolamine + H+ + Tetradecanoate (n-C14:0)  (cytosol)
   Genes: pldB

192. Lysophospholipase L2 (2-acylglycerophosphoethanolamine, n-C14:1)
   2-Acyl-sn-glycero-3-phosphoethanolamine (n-C14:1) + H2O -> Sn-Glycero-3-phosphoethanolamine + H+ + Tetradecenoate (n-C14:1)  (cytosol)
   Genes: pldB

193. Lysophospholipase L2 (2-acylglycerophosphoethanolamine, n-C16:0), EC 3.1.1.5
   2-Acyl-sn-glycero-3-phosphoethanolamine (n-C16:0) + H2O -> Sn-Glycero-3-phosphoethanolamine + H+ + Hexadecanoate (n-C16:0)  (cytosol)
   Genes: pldB

194. Lysophospholipase L2 (2-acylglycerophosphoethanolamine, n-C16:1)
   2-Acyl-sn-glycero-3-phosphoethanolamine (n-C16:1) + H2O -> Sn-Glycero-3-phosphoethanolamine + H+ + Hexadecenoate (n-C16:1)  (cytosol)
   Genes: pldB

195. Lysophospholipase L2 (2-acylglycerophosphoethanolamine, n-C18:0), EC 3.1.1.5
   2-Acyl-sn-glycero-3-phosphoethanolamine (n-C18:0) + H2O -> Sn-Glycero-3-phosphoethanolamine + H+ + Octadecanoate (n-C18:0)  (cytosol)
   Genes: pldB

196. Lysophospholipase L2 (2-acylglycerophosphoethanolamine, n-C18:1)
   2-Acyl-sn-glycero-3-phosphoethanolamine (n-C18:1) + H2O -> Sn-Glycero-3-phosphoethanolamine + H+ + Octadecenoate (n-C18:1)  (cytosol)
   Genes: pldB

197. Lysophospholipase L2 (2-acylglycerophosphoglycerol, n-C12:0)
   2-Acyl-sn-glycero-3-phosphoglycerol (n-C12:0) + H2O -> Dodecanoate (n-C12:0) + Glycerophosphoglycerol + H+  (cytosol)
   Genes: pldB

198. Lysophospholipase L2 (2-acylglycerophosphoglycerol, n-C14:0)
   2-Acyl-sn-glycero-3-phosphoglycerol (n-C14:0) + H2O -> Glycerophosphoglycerol + H+ + Tetradecanoate (n-C14:0)  (cytosol)
   Genes: pldB

199. Lysophospholipase L2 (2-acylglycerophosphoglycerol, n-C14:1)
   2-Acyl-sn-glycero-3-phosphoglycerol (n-C14:1) + H2O -> Glycerophosphoglycerol + H+ + Tetradecenoate (n-C14:1)  (cytosol)
   Genes: pldB

200. Lysophospholipase L2 (2-acylglycerophosphoglycerol, n-C16:0)
   2-Acyl-sn-glycero-3-phosphoglycerol (n-C16:0) + H2O -> Glycerophosphoglycerol + H+ + Hexadecanoate (n-C16:0)  (cytosol)
   Genes: pldB

201. Lysophospholipase L2 (2-acylglycerophosphoglycerol, n-C16:1)
   2-Acyl-sn-glycero-3-phosphoglycerol (n-C16:1) + H2O -> Glycerophosphoglycerol + H+ + Hexadecenoate (n-C16:1)  (cytosol)
   Genes: pldB

202. Lysophospholipase L2 (2-acylglycerophosphoglycerol, n-C18:0)
   2-Acyl-sn-glycero-3-phosphoglycerol (n-C18:0) + H2O -> Glycerophosphoglycerol + H+ + Octadecanoate (n-C18:0)  (cytosol)
   Genes: pldB

203. Lysophospholipase L2 (2-acylglycerophosphoglycerol, n-C18:1)
   2-Acyl-sn-glycero-3-phosphoglycerol (n-C18:1) + H2O -> Glycerophosphoglycerol + H+ + Octadecenoate (n-C18:1)  (cytosol)
   Genes: pldB

204. Phosphatidylglycerol phosphate phosphatase (periplasm, n-C14:0), EC 3.1.3.27
   H2O + Phosphatidylglycerophosphate (didodecanoyl, n-C12:0) -> Phosphatidylglycerol (didodecanoyl, n-C12:0) + Phosphate  (periplasm)
   Genes: pgpA or pgpB

205. Phosphatidylglycerol phosphate phosphatase (periplasm, n-C14:0)
   H2O + Phosphatidylglycerophosphate (ditetradecanoyl, n-C14:0) -> Phosphatidylglycerol (ditetradecanoyl, n-C14:0) + Phosphate  (periplasm)
   Genes: pgpA or pgpB

206. Phosphatidylglycerol phosphate phosphatase (periplasm, n-C14:1)
   H2O + Phosphatidylglycerophosphate (ditetradec-7-enoyl, n-C14:1) -> Phosphatidylglycerol (ditetradec-7-enoyl, n-C14:1) + Phosphate  (periplasm)
   Genes: pgpA or pgpB

207. Phosphatidylglycerol phosphate phosphatase (periplasm, n-C16:0), EC 3.1.3.27
   H2O + Phosphatidylglycerophosphate (dihexadecanoyl, n-C16:0) -> Phosphatidylglycerol (dihexadecanoyl, n-C16:0) + Phosphate  (periplasm)
   Genes: pgpA or pgpB

208. Phosphatidylglycerol phosphate phosphatase (periplasm, n-C16:1), EC 3.1.3.27
   H2O + Phosphatidylglycerophosphate (dihexadec-9-enoyl, n-C16:1) -> Phosphatidylglycerol (dihexadec-9-enoyl, n-C16:1) + Phosphate  (periplasm)
   Genes: pgpA or pgpB

209. Phosphatidylglycerol phosphate phosphatase (periplasm, n-C18:0), EC 3.1.3.27
   H2O + Phosphatidylglycerophosphate (dioctadecanoyl, n-C18:0) -> Phosphatidylglycerol (dioctadecanoyl, n-C18:0) + Phosphate  (periplasm)
   Genes: pgpA or pgpB

210. Phosphatidylglycerol phosphate phosphatase (periplasm, n-C18:1), EC 3.1.3.27
   H2O + Phosphatidylglycerophosphate (dioctadec-11-enoyl, n-C18:1) -> Phosphatidylglycerol (dioctadec-11-enoyl, n-C18:1) + Phosphate  (periplasm)
   Genes: pgpA or pgpB

211. Phospholipase A1 (phosphatidylethanolamine, n-C12:0) (periplasm)
   H2O + Phosphatidylethanolamine (didodecanoyl, n-C12:0) -> 2-Acyl-sn-glycero-3-phosphoethanolamine (n-C12:0) + Dodecanoate (n-C12:0) + H+  (periplasm)
   Genes: pldA

212. Phospholipase A1 (phosphatidylethanolamine, n-C14:0) (periplasm)
   H2O + Phosphatidylethanolamine (ditetradecanoyl, n-C14:0) -> 2-Acyl-sn-glycero-3-phosphoethanolamine (n-C14:0) + H+ + Tetradecanoate (n-C14:0)  (periplasm)
   Genes: pldA

213. Phospholipase A1 (phosphatidylethanolamine, n-C14:1) (periplasm)
   H2O + Phosphatidylethanolamine (ditetradec-7-enoyl, n-C14:1) -> 2-Acyl-sn-glycero-3-phosphoethanolamine (n-C14:1) + H+ + Tetradecenoate (n-C14:1)  (periplasm)
   Genes: pldA

214. Phospholipase A1 (phosphatidylethanolamine, n-C16:0) (periplasm), EC 3.1.1.32
   H2O + Phosphatidylethanolamine (dihexadecanoyl, n-C16:0) -> 2-Acyl-sn-glycero-3-phosphoethanolamine (n-C16:0) + H+ + Hexadecanoate (n-C16:0)  (periplasm)
   Genes: pldA

215. Phospholipase A1 (phosphatidylethanolamine, n-C16:1) (periplasm)
   H2O + Phosphatidylethanolamine (dihexadec-9enoyl, n-C16:1) -> 2-Acyl-sn-glycero-3-phosphoethanolamine (n-C16:1) + H+ + Hexadecenoate (n-C16:1)  (periplasm)
   Genes: pldA

216. Phospholipase A1 (phosphatidylethanolamine, n-C18:0) (periplasm), EC 3.1.1.32
   H2O + Phosphatidylethanolamine (dioctadecanoyl, n-C18:0) -> 2-Acyl-sn-glycero-3-phosphoethanolamine (n-C18:0) + H+ + Octadecanoate (n-C18:0)  (periplasm)
   Genes: pldA

217. Phospholipase A1 (phosphatidylethanolamine, n-C18:1) (periplasm)
   H2O + Phosphatidylethanolamine (dioctadec-11-enoyl, n-C18:1) -> 2-Acyl-sn-glycero-3-phosphoethanolamine (n-C18:1) + H+ + Octadecenoate (n-C18:1)  (periplasm)
   Genes: pldA

218. Phospholipase A2 (phosphatidylethanolamine, n-C12:0) (periplasm)
   H2O + Phosphatidylethanolamine (didodecanoyl, n-C12:0) -> 1-Acyl-sn-glycero-3-phosphoethanolamine (n-C12:0) + Dodecanoate (n-C12:0) + H+  (periplasm)
   Genes: pldA

219. Phospholipase A2 (phosphatidylethanolamine, n-C14:0) (periplasm)
   H2O + Phosphatidylethanolamine (ditetradecanoyl, n-C14:0) -> 1-Acyl-sn-glycero-3-phosphoethanolamine (n-C14:0) + H+ + Tetradecanoate (n-C14:0)  (periplasm)
   Genes: pldA

220. Phospholipase A2 (phosphatidylethanolamine, n-C14:1) (periplasm)
   H2O + Phosphatidylethanolamine (ditetradec-7-enoyl, n-C14:1) -> 1-Acyl-sn-glycero-3-phosphoethanolamine (n-C14:1) + H+ + Tetradecenoate (n-C14:1)  (periplasm)
   Genes: pldA

221. Phospholipase A2 (phosphatidylethanolamine, n-C16:0) (periplasm)
   H2O + Phosphatidylethanolamine (dihexadecanoyl, n-C16:0) -> 1-Acyl-sn-glycero-3-phosphoethanolamine (n-C16:0) + H+ + Hexadecanoate (n-C16:0)  (periplasm)
   Genes: pldA

222. Phospholipase A2 (phosphatidylethanolamine, n-C16:1) (periplasm)
   H2O + Phosphatidylethanolamine (dihexadec-9enoyl, n-C16:1) -> 1-Acyl-sn-glycero-3-phosphoethanolamine (n-C16:1) + H+ + Hexadecenoate (n-C16:1)  (periplasm)
   Genes: pldA

223. Phospholipase A2 (phosphatidylethanolamine, n-C18:0) (periplasm)
   H2O + Phosphatidylethanolamine (dioctadecanoyl, n-C18:0) -> 1-Acyl-sn-glycero-3-phosphoethanolamine (n-C18:0) + H+ + Octadecanoate (n-C18:0)  (periplasm)
   Genes: pldA

224. Phospholipase A2 (phosphatidylethanolamine, n-C18:1) (periplasm)
   H2O + Phosphatidylethanolamine (dioctadec-11-enoyl, n-C18:1) -> 1-Acyl-sn-glycero-3-phosphoethanolamine (n-C18:1) + H+ + Octadecenoate (n-C18:1)  (periplasm)
   Genes: pldA